Compound: 3alpha,7alpha-Dihydroxy-5beta-cholestanoyl-CoA
KEGG compound C04644

## Properties
  Formula: C48H80N7O19P3S
  Exact mass: 1183.4443
  Mol weight: 1184.17

## Reactions
  ATP + 3alpha,7alpha-Dihydroxy-5beta-cholestanate + CoA <=> AMP + Diphosphate + 3alpha,7alpha-Dihydroxy-5beta-cholestanoyl-CoA (R04507, EC 6.2.1.28, 6.2.1.7)
  Propanoyl-CoA + Chenodeoxycholoyl-CoA <=> CoA + 3alpha,7alpha-Dihydroxy-5beta-cholestanoyl-CoA (R04546)
  3alpha,7alpha-Dihydroxy-5beta-cholestanoyl-CoA + FAD <=> (24E)-3alpha,7alpha-Dihydroxy-5beta-cholest-24-enoyl-CoA + FADH2 (R04547, EC 1.3.99.-)

## Cross-references
  PubChem: 7233
  ChEBI: 15494
  NIKKAJI: J2.752.709D
